MNXR177339: RXN-8872.c

Reaction: 3,4-dihydroxybenzaldehyde (MNXM2779) + Oxidized-Flavoproteins (MNXM729102) + H2O (WATER) = 4-hydroxybenzaldehyde (MNXM577) + Reduced-Flavoproteins (MNXM728243) + O2 (MNXM735438)
Not balanced or not checked.
Compounds:
- 3,4-dihydroxybenzaldehyde (MNXM2779; chebi:50205), C7H6O3, charge 0, SMILES O=CC1=CC=C(O)C(O)=C1
- Oxidized-Flavoproteins (MNXM729102; seedM:cpd27744), C12H9N4O2*, charge 0, SMILES [*]N1C2=CC(C)=C(C)C=C2N=C2C(=O)NC(=O)N=C21
- H2O (WATER; mnx:WATER), H2O, charge 0, SMILES [H]O[H]
- 4-hydroxybenzaldehyde (MNXM577; chebi:17597), C7H6O2, charge 0, SMILES O=CC1=CC=C(O)C=C1
- Reduced-Flavoproteins (MNXM728243; seedM:cpd28070), C12H11N4O2*, charge 0, SMILES [*]N1C2=CC(C)=C(C)C=C2NC2C(=O)NC(=O)N=C21
- O2 (MNXM735438; chebi:15379), O2, charge 0, SMILES O=O
EC numbers: 1.14.14.1 (unspecific monooxygenase)

The same reaction in each source database:
- ModelSEED rxn25202 (RXN-8872.c): O2 + p-Hydroxybenzaldehyde + Reduced-Flavoproteins = H2O + H+ + Protocatechualdehyde + Oxidized-Flavoproteins
- ModelSEED rxn28409 (RXN-8872.r): O2 + p-Hydroxybenzaldehyde + Reduced-Flavoproteins = H2O + H+ + Protocatechualdehyde + Oxidized-Flavoproteins
